A KEGG ortholog group

Reactions catalysed
  GDP-L-fucose + NADP+ <=> GDP-4-dehydro-6-deoxy-D-mannose + NADPH + H+ (R05692)

Pathways
  Fructose and mannose metabolism (map00051)
  O-Antigen nucleotide sugar biosynthesis (map00541)
  Metabolic pathways (map01100)
  Biosynthesis of nucleotide sugars (map01250)

Modules
  GDP-L-Fuc biosynthesis, GDP-Man => GDP-L-Fuc (M01016)

Functional classification
  Enzymes > 1. Oxidoreductases > 1.1  Acting on the CH-OH group of donors > 1.1.1  With NAD+ or NADP+ as acceptor > 1.1.1.271  this ortholog

This ortholog is GDP-L-fucose synthase.
KEGG ortholog K02377
Symbol: TSTA3, fcl
EC: 1.1.1.271

Genes in model organisms
  Homo sapiens (human): GFUS
  Mus musculus (house mouse): Gfus
  Drosophila melanogaster (fruit fly): Gmer
  Caenorhabditis elegans (nematode): ger-1
  Arabidopsis thaliana (thale cress): GER2, GER1
  Escherichia coli K-12 MG1655: fcl
  Rattus norvegicus (rat): Gfus
  Danio rerio (zebrafish): gfus.2, gfus.1, gfus.3
  Oryza sativa japonica (Japanese rice): OsJ_22190, OsJ_22191
  Mycobacterium tuberculosis H37Rv: epiA
  Synechocystis sp. PCC 6803: sll1213

Cross-references
  COG: COG0451
  GO: 0050577

References
  Andrianopoulos K et al. Identification of the fucose synthetase gene in the colanic acid gene cluster of Escherichia coli K-12. J Bacteriol 180:998-1001 (1998) PMID:9473059
  Somers WS et al. GDP-fucose synthetase from Escherichia coli: structure of a unique member of the short-chain dehydrogenase/reductase family that catalyzes two distinct reactions at the same active site. Structure 6:1601-12 (1998) PMID:9862812
  Menon S et al. Stereochemical course and steady state mechanism of the reaction catalyzed by the GDP-fucose synthetase from Escherichia coli. J Biol Chem 274:26743-50 (1999) doi:10.1074/jbc.274.38.26743
